A biochemical reaction

## Equation
Sulfoacetaldehyde + CoA + NADP+ <=> Sulfoacetyl-CoA + NADPH + H+

## Compounds
* NADPH (C00005, C21H30N7O17P3)
* NADP+ (C00006, C21H29N7O17P3)
* CoA (C00010, C21H36N7O16P3S)
* H+ (C00080, H)
* Sulfoacetaldehyde (C00593, C2H4O4S)
* Sulfoacetyl-CoA (C19685, C23H38N7O20P3S2)

## Substrate-product pairs
* NADPH / NADP+ (RC00001)
* CoA / Sulfoacetyl-CoA (RC00004)
* Sulfoacetaldehyde / Sulfoacetyl-CoA (RC00184)

## Pathways
* Taurine and hypotaurine metabolism (map00430)

This reaction is 2-sulfoacetaldehyde:NADP+ oxidoreductase (CoA-acetylating).
KEGG reaction R09557

## Enzymes
* sulfoacetaldehyde dehydrogenase (acylating) (EC 1.2.1.81)

## Orthologs
* sulfoacetaldehyde dehydrogenase (sauS, K15515)

## Cross-references
* RHEA: 29598
